MNXR175884: RXN-11006.c

Reaction: putrescine + O2 = N-hydroxyputrescine + H2O
Not balanced or not checked.
Compounds:
- putrescine (MNXM118; chebi:326268), C4H14N2, charge 2, SMILES [NH3+]CCCC[NH3+]
- O2 (MNXM735438; chebi:15379), O2, charge 0, SMILES O=O
- N-hydroxyputrescine (MNXM12398; chebi:180909), C4H13N2O, charge 1, SMILES [NH3+]CCCCNO
- H2O (WATER; mnx:WATER), H2O, charge 0, SMILES [H]O[H]

The same reaction in each source database:
- ModelSEED rxn21306 (RXN-11006.c): O2 + H+ + Putrescine = H2O + N-hydroxyputrescine
